POLE4 (polymerase (DNA-directed), epsilon 4 (p12 subunit))
Signalling relations curated in SPIKE. Organism: Homo sapiens.

Member of: ATAC-type  (complex); ATAC-(p/CAF) (complex); DNA polymerase epsilon (complex)
Upstream: ATM regulates (effect not stated) POLE4 by phosphorylation [Matsuoka 2007, PMID 17525332]
Interacts with: POLE3 (Y2H) [PMID 17145710]; POLE (Y2H) [PMID 17145710]; POLE2 (Y2H) [PMID 17145710]